Cckar (MGI:MGI:99478)
Organism: Mus musculus
Type: Gene Ontology causal activity model

Annotated activities:
- Cckar acts causally upstream of or within forebrain development (results in development of olfactory lobe) [PMID 15152034]
- Cckar acts causally upstream of or within axonogenesis (occurs in neuron; occurs in nasal pit epithelium) [PMID 15152034]
- Cckar acts causally upstream of or within neuron migration (occurs in nasal pit epithelium; results in movement of neuron) [PMID 15152034]